Kinetic measurements of one enzymatic reaction
Homo sapiens: cathepsin H (EC 3.4.22.16), CTSH (P09668). Source: Recombinant human cathepsin H lacking the mini chain is an endopeptidase (PMID 14621998).
  - forward direction; tissue endometrium; rate law Substrate inhibition; recombinant; pH 6.5, 25 °C; kcat/Km(Benzoyl-Phe-Val-Arg-7-Amino-4-methylcoumarin) 2.9e+06 ± 9.3e+05 M^-1 s^-1, Km(Benzoyl-Phe-Val-Arg-7-Amino-4-methylcoumarin) 3.8e-05 ± 7.7e-06 M, kcat 110 ± 13 s^-1, kcat/Km(Benzoyl-Phe-Val-Arg-7-Amino-4-methylcoumarin) 1.07e+06 ± 3.6e+04 M^-1 s^-1
  - forward direction; tissue endometrium; inhibited by Stefin A; rate law Inhibition; recombinant; pH 6.5, 25 °C; Ki(Stefin A) 9.9e-11 ± 1.4e-11 M, concentration(Benzoyl-Phe-Val-Arg-7-Amino-4-methylcoumarin) 1e-05 M
  - forward direction; tissue endometrium; inhibited by Stefin B; rate law Inhibition; recombinant; pH 6.5, 25 °C; Ki(Stefin B) 7.4e-11 ± 5e-12 M, concentration(Benzoyl-Phe-Val-Arg-7-Amino-4-methylcoumarin) 1e-05 M
  - forward direction; tissue endometrium; inhibited by Cystatin; rate law Inhibition; recombinant; pH 6.5, 25 °C; Ki(Cystatin) 4.5e-11 ± 3e-12 M, concentration(Benzoyl-Phe-Val-Arg-7-Amino-4-methylcoumarin) 1e-05 M
Sus scrofa: cathepsin H (EC 3.4.22.16), CTSH (O46427). Source: Recombinant human cathepsin H lacking the mini chain is an endopeptidase (PMID 14621998).
  - forward direction; pH 6.5, 25 °C; Km(Benzoyl-Phe-Val-Arg-7-Amino-4-methylcoumarin) 2.5e-05 M, kcat 1.6 s^-1, kcat/Km(Benzoyl-Phe-Val-Arg-7-Amino-4-methylcoumarin) 6.4e+04 M^-1 s^-1

Reaction: H2O + Benzoyl-Phe-Val-Arg-7-Amino-4-methylcoumarin <-> Benzoyl-Phe-Val-Arg + 7-Amino-4-methylcoumarin (SABIO-RK)